Organism: Staphylococcus haemolyticus (strain JCSC1435)

Sub-pathway: XMP from xanthine
Step 1 of 1: Xanthine phosphoribosyltransferase, gene xpt (SH2585), UniProt Q4L383, EC 2.4.2.22
  XMP + diphosphate = xanthine + 5-phospho-alpha-D-ribose 1-diphosphate [RHEA:10800]
  Location: Cytoplasm
  Evidence for the pathway: by sequence model

Pathway: XMP biosynthesis via salvage pathway (purine metabolism) in Staphylococcus haemolyticus (strain JCSC1435).
